Ortholog: Bcl-2-modifying factor
KEGG ortholog K17460
Symbol: BMF

## Pathways
  MicroRNAs in cancer (map05206)

## Genes in model organisms
  Homo sapiens (human): BMF
  Mus musculus (house mouse): Bmf
  Rattus norvegicus (rat): Bmf
  Danio rerio (zebrafish): bmf1

## References
  Hausmann M et al. BCL-2 modifying factor (BMF) is a central regulator of anoikis in human intestinal epithelial cells. J Biol Chem 286:26533-40 (2011) PMID:21673109
